Neutrophil uses NET to phagocytize and kill bacteria, which is a fibrous network consist of several antimicrobial substances, such as histones, PR3, granule protein, cathepsin, MPO, NE and so on
Neutrophils in nasopharyngeal carcinoma: from mechanisms to therapeutics. Wenlin Liu, et al. J Transl Med. 2026;24(NA). PMC13032660, F3

Neutrophil uses NET to phagocytize and kill bacteria, which is a fibrous network consist of several antimicrobial substances, such as histones, PR3, granule protein, cathepsin, MPO, NE and so on. NET can secret a few cytokines like VEGF and IL-8 to promote the progression of NPC while it has the ability to recruit immune cells like innate-like B cell, Tregs and MDSCs to make an immunosuppressive microenvironment. NET is also connected with CD8⁺T cell. For example, NET DNA inhibits NF-κB pathway via TMCO6, then the secretion of TGFβ1 is enhanced, which promotes NET generation and makes a positive feedback loop. NET can influence NPC cell proliferation via TLR9 pathway immediately as well.Abbreviations: NET, neutrophil extracellular traps; MDSCs, myeloid suppressor cells; Tregs, regulatory T cells; NE, neutrophil elastase, MPO, myeloperoxidase, PR3, protease 3

Text mining of the figure suggests these Homo sapiens genes: TLR9, MPO, TMCO6, ZAP70
